Organism: Homo sapiens

Complexes listed under this subunit:
1. [this subunit] x8 [PDB; PDB:6a9p]

Subunit: GFAP